Pathway figure: A Large Gene Network in Immature Erythroid Cells Is Controlled by the Myeloid and B Cell Transcriptional Regulator PU.1
Paper: A Large Gene Network in Immature Erythroid Cells Is Controlled by the Myeloid and B Cell Transcriptional Regulator PU.1. Sandeep N. Wontakal, et al. PLoS Genet. 2011 Jun;7(6):e1001392. PMC3111485, F5
Candidate Homo sapiens genes, from OCR of the figure and alias matching: FOS, MPI, RAC2, SON, GAB2

Caption: (A) and (B) IPA analysis was performed as described in on PU.1 target genes in both ES-EP and MEL cells. The PI3K/Akt and ERK/MAPK signaling pathways were identified as being significantly over-represented among those genes. The left part of each panel depicts all of the components of the indicated IPA pathway. Components denoted with a filled yellow circle indicate that the gene for that component is associated with a PU.1 ChIP-Seq peak in both ES-EP and MEL cells. To the right of each pathway is shown the results of gene expression analysis of the indicated genes in early erythroid progenitors derived from wild-type embryos relative to PU.1 low embryos.
